Caption: Catalytic cycle of O2 activation and CH4 hydroxylation in sMMO. The oxidized diiron(III) state (MMOHox) is activated via two-electron reduction by MMOR (R, red circle) to a diiron(II) state (MMOHred), which reacts in the presence of MMOB (B, blue circle) with dioxygen to form intermediate P*, presumably via a superoxo species. Intermediate P* then transforms via proton transfer (PT) into MMOHperoxo, which can either decay to MMOHoxvia oxidation of electrophilic substrates RH (e.g. ethers), or form the diiron(IV) intermediate Q, which is responsible for CH4 hydroxylation. In the absence of CH4, intermediate Q decays slowly to intermediate Q*, which is not on the methane activation pathway, and then to MMOHox. The bridging glutamates (E144 and E243) are also shown. Characteristic physical parameters of the intermediates can be found in the text.
Paper: Current Challenges for Modeling Enzyme Active Sites by Biomimetic Synthetic Diiron Complexes. Simone Friedle, et al. Chem Soc Rev. ;39(8):2768-2779. PMC2909375, SF1
Pathway figure: Catalytic cycle of O2 activation and CH4 hydroxylation in sMMO
